Organism: Homo sapiens
Source: CORUM
Cell line: HEK 293 cells
Purification: coimmunoprecipitation
Reference: PMID 16286926

Subunits (3):
- FARP2 (FERM, ARH/RhoGEF and pleckstrin domain protein 2): FERM, ARHGEF and pleckstrin domain-containing protein 2
- NRP1 (neuropilin 1): Neuropilin-1
- PLXNA1 (plexin A1): Plexin-A1

Complex: FARP2-NRP1-PlexinA1 complex
Interaction of FARP2 with PlexinA1 is substantially reduced in the absence of neuropilin1.
Functions: nervous system development; signaling
